Organism: Thermoproteales
Source: RegPrecise 3
Regulator type: Transcription factor
Genomes: Pyrobaculum aerophilum str. IM2 (4 genes); Pyrobaculum arsenaticum DSM 13514 (4 genes); Pyrobaculum islandicum DSM 4184 (4 genes); Pyrobaculum calidifontis JCM 11548 (4 genes); Thermoproteus neutrophilus V24Sta (4 genes)
Most common sites: AGTCAACAACAGTGTGTA, TGTAAACATCAGTTGACT, AGTCAACTGATGTTTACA, TACACACTGTTGTTGACT, AGTGTAAAAAAGTTGACA, TAGAAAATTAAGTTTACC

Regulated gene orthologs, most conserved first:
- arfB (Formamide hydrolase): 5 of 5 genomes (PAE2983, Pars_1350, Pisl_0383, Pcal_1124, Tneu_1744)
- arfA (GTP cyclohydrolase III (EC 3.5.4.29)): 5 of 5 genomes (PAE2984, Pars_1351, Pisl_0384, Pcal_1123, Tneu_1743)
- arfC (2,5-diamino-6-ribosylamino-4(3H)-pyrimidinone 5'-phosphate reductase): 5 of 5 genomes (PAE2985, Pars_1352, Pisl_0385, Pcal_1122, Tneu_1742)
- ribB (3,4-dihydroxy-2-butanone 4-phosphate synthase): 5 of 5 genomes (PAE2986, Pars_1353, Pisl_0386, Pcal_1121, Tneu_1741)

Regulog: RbkR - Thermoproteales
Biological process: Riboflavin biosynthesis
Effector: Flavin mononucleotide
Regulator family: [Other]
